L-isoleucine biosynthesis in Chromobacterium violaceum (strain ATCC 12472 / DSM 30191 / JCM 1249 / CCUG 213 / NBRC 12614 / NCIMB 9131 / NCTC 9757 / MK)

Class: Amino-acid biosynthesis

Sub-pathway: L-isoleucine from 2-oxobutanoate
Step 2 of 4: Ketol-acid reductoisomerase (NADP(+)), gene ilvC (CV_0588), UniProt Q7P0H9, EC 1.1.1.86
  (2R)-2,3-dihydroxy-3-methylbutanoate + NADP(+) = (2S)-2-acetolactate + NADPH + H(+) [RHEA:22068]
  (2R,3R)-2,3-dihydroxy-3-methylpentanoate + NADP(+) = (S)-2-ethyl-2-hydroxy-3-oxobutanoate + NADPH + H(+) [RHEA:13493]
  Cofactors: Mg(2+)
  Function: Involved in the biosynthesis of branched-chain amino acids (BCAA). Catalyzes an alkyl-migration followed by a ketol-acid reduction of (S)-2-acetolactate (S2AL) to yield (R)-2,3-dihydroxy-isovalerate. In the isomerase reaction, S2AL is rearranged via a Mg-dependent methyl migration to produce 3-hydroxy-3-methyl-2-ketobutyrate (HMKB). In the reductase reaction, this 2-ketoacid undergoes a metal-dependent reduction by NADPH to yield (R)-2,3-dihydroxy-isovalerate.
  Evidence for the pathway: by sequence model
Step 3 of 4: Dihydroxy-acid dehydratase, gene ilvD (CV_1277), UniProt Q7NYJ7, EC 4.2.1.9
  (2R)-2,3-dihydroxy-3-methylbutanoate => 3-methyl-2-oxobutanoate + H2O [RHEA:24809]
  (2R,3R)-2,3-dihydroxy-3-methylpentanoate => (S)-3-methyl-2-oxopentanoate + H2O [RHEA:27694]
  Cofactors: [2Fe-2S] cluster, Mg(2+)
  Evidence for the pathway: by sequence model
